(Gal)3 (GalNAc)1 (GlcNAc)2 (LFuc)2
KEGG glycan G05624

Properties
* Mass: 1406.3
* Composition: (Gal)3 (GalNAc)1 (GlcNAc)2 (LFuc)2

Cross-references
* CCSD
* GlyTouCan: G41324RH
* JCGGDB: JCGG-STR011798
